Flow diagram of identified pathways from previous models of renal programming, whereby (pro)renin–PRR pathway is linked to programmed hypertension and kidney disease via ANG II-dependent and –independent effects
Targeting the Renin–Angiotensin–Aldosterone System to Prevent Hypertension and Kidney Disease of Developmental Origins. Chien-Ning Hsu, et al. Int J Mol Sci. 2021 Mar;22(5):2298. PMC7956566, Figure 2

Flow diagram of identified pathways from previous models of renal programming, whereby (pro)renin–PRR pathway is linked to programmed hypertension and kidney disease via ANG II-dependent and –independent effects. AGT, angiotensinogen; ANG I, angiotensin I; ANG II, angiotensin II; MAPK, mitogen-activated protein kinases; NO, nitric oxide; RAAS, renin-angiotensin-aldosterone system, ⊕, enhance.

Candidate Homo sapiens genes, from OCR of the figure and alias matching: AGT, WNT1, WNT5A, WNT6, WNT7A, WNT8A, WNT8B, WNT10B, WNT2B, WNT16, WNT2, WNT3, WNT7B, WNT11, WNT9A, WNT9B, WNT4, WNT10A, WNT5B, WNT3A, MAPK14, MAPK3, MAPK8, MAPK11, MAPK13, MAPK12, MAPK1, MAPK9, MAPK10, MAK
